Afg3l2 (MGI:MGI:1916847)
GO-CAM causal activity model. Organism: Mus musculus.

Annotated activities:
- Afg3l2 acts causally upstream of or within righting reflex [mutant phenotype: PMID 2917690]
- Afg3l2 acts causally upstream of or within cristae formation (occurs in fibroblast) [genetic interaction: PMID 20038678]
- Afg3l2 acts causally upstream of or within mitochondrion organization (occurs in fibroblast) [genetic interaction: PMID 20038678]
- Afg3l2 acts causally upstream of or within mitochondrial protein processing [genetic interaction: PMID 20038678]
- Afg3l2 acts causally upstream of or within neuromuscular junction development [mutant phenotype: PMID 2917690]
- Afg3l2 acts causally upstream of or within nerve development [mutant phenotype: PMID 2917690]
- Afg3l2 acts causally upstream of or within axonogenesis (occurs in muscle cell; occurs in gastrocnemius muscle) [mutant phenotype: PMID 2917690]
- Afg3l2 acts causally upstream of or within muscle cell development (occurs in muscle cell; occurs in gastrocnemius muscle) [mutant phenotype: PMID 2917690]
- Afg3l2 acts causally upstream of or within regulation of multicellular organism growth [mutant phenotype: PMID 2917690]
- Afg3l2 acts causally upstream of or within myelination [mutant phenotype: PMID 2917690]
- Afg3l2 acts causally upstream of or within mitochondrial fusion [genetic interaction: PMID 20038678]
Other statements:
- Afg3l2 (located in mitochondrial inner membrane) [high throughput direct assay: PMID 12865426]
- Afg3l2 (located in mitochondrion) [high throughput direct assay: PMID 18614015]
- Afg3l2 (part of m-AAA complex) [direct assay: PMID 19656850]